PRPF38B (Homo sapiens): relations recorded in Comparative Toxicogenomics Database
Gene-to-gene relations here were derived automatically, often by joining two papers through a shared chemical. They need not mean that one gene acts on the other.

PRPF38B has its expression controlled by INS [PMID 28628672].
PRPF38B has its state changed by OGA.
PRPF38B is affected by (-)-epigallocatechin 3-gallate [PMID 22079256]; 3-isobutyl-1-methyl-7H-xanthine [PMID 28628672]; FR900359 [PMID 37730182]; Lactic Acid [PMID 30851411]; N(alpha)-methyl-L-tryptophan [PMID 31054353]; Nicotine [PMID 16949557]; aflatoxin B1 [PMID 27153756]; benzo[a]pyrene [PMID 27901495]; benzo[a]pyrene diol epoxide I [PMID 20018196]; bisphenol A [PMID 28628672, 29275510, 32156529, 33221593, 35192832]; cisplatin [PMID 27392435]; coumarin [PMID 35688186]; deoxynivalenol [PMID 31863870]; dexamethasone [PMID 28628672]; enzyme inhibitor [PMID 23301498]; hydrogen peroxide [PMID 18951874]; indometacin [PMID 28628672]; ivermectin [PMID 32959892]; methylmercury chloride [PMID 23179753, 27188386]; perfluorooctane-1-sulfonic acid [PMID 27153767]; potassium chromate [PMID 22079256]; ribonucleotide; theophylline [PMID 18951874].